hsa-miR-6878-5p
Homo sapiens, miRTarBase

Content: experimentally tested microRNA to target interactions; genes are those of the organism named

Weak evidence from HITS-CLIP, PMID 19536157 (4):
- AJAP1 (adherens junctions associated protein 1)
- ATF7IP (activating transcription factor 7 interacting protein)
- HLX (H2.0 like homeobox)
- TBC1D10B (TBC1 domain family member 10B)

Weak evidence from HITS-CLIP, PMID 21572407 (1):
SDK2

Weak evidence from HITS-CLIP, PMID 23313552 (12):
SEPHS1 USP9Y COX6A1P2 MIER3 ATP6AP1 SETD1A COX6A1 GPR137C STK38 SOD2 CAPZA1 SGSM2

Weak evidence from HITS-CLIP, PMID 23824327 (16):
AR, CCNF, DNAJC10, FOSL2, H2BC15, MORN4, MRO, NHLRC2, PCNP, PLIN1, RBBP4, RNF152, SCUBE3, TOR1AIP2, ZNF264, ZSCAN29

Weak evidence from HITS-CLIP, PMID 27418678 (4):
- SOX6 (SRY-box transcription factor 6)
- ABCB7 (ATP binding cassette subfamily B member 7)
- YY1 (YY1 transcription factor)
- ZNF774 (zinc finger protein 774)

Weak evidence from PAR-CLIP, PMID 20371350 (12):
DCAF7, EPM2AIP1, FMNL3, GPR173, HNRNPA3, LRRC3C, NIBAN2, PPFIA4, SAMD14, SMDT1, TRIB1, ZNF277

Weak evidence from PAR-CLIP, PMID 21572407 (15):
- BBX (BBX high mobility group box domain containing)
- BTF3L4 (basic transcription factor 3 like 4)
- C19orf47 (chromosome 19 open reading frame 47)
- DDX3Y (DEAD-box helicase 3 Y-linked)
- HYCC1 (hyccin PI4KA lipid kinase complex subunit 1)
- LETM1 (leucine zipper and EF-hand containing transmembrane protein 1)
- NKIRAS2 (NFKB inhibitor interacting Ras like 2)
- OTUD7B (OTU deubiquitinase 7B)
- PEDS1 (plasmanylethanolamine desaturase 1)
- PEDS1-UBE2V1 (PEDS1-UBE2V1 readthrough)
- SPTLC2 (serine palmitoyltransferase long chain base subunit 2)
- TRIM4 (tripartite motif containing 4)
- UBE2V1 (ubiquitin conjugating enzyme E2 V1)
- ZKSCAN8 (zinc finger with KRAB and SCAN domains 8)
- ZNF566 (zinc finger protein 566)

Weak evidence from PAR-CLIP, PMID 22012620 (9):
ANTXR2, CRIPTO3, MED28, TMPRSS12, BUB1, SRD5A1, MRPL17, COA5, TFAM

Weak evidence from PAR-CLIP, PMID 22100165 (6):
- CDH6 (cadherin 6)
- FBXW11 (F-box and WD repeat domain containing 11)
- KLF7 (KLF transcription factor 7)
- OSBP (oxysterol binding protein)
- PLXNA2 (plexin A2)
- SFRP1 (secreted frizzled related protein 1)

Weak evidence from PAR-CLIP, PMID 22291592 (1):
CHRNB2

Weak evidence from PAR-CLIP, PMID 23446348 (22):
- MCM7 (minichromosome maintenance complex component 7)
- GTF2F1 (general transcription factor IIF subunit 1)
- GHITM (growth hormone inducible transmembrane protein)
- HMGN2 (high mobility group nucleosomal binding domain 2)
- BRIX1 (biogenesis of ribosomes BRX1)
- SEPTIN2 (septin 2)
- ADAMTS4 (ADAM metallopeptidase with thrombospondin type 1 motif 4)
- AKR1B10 (aldo-keto reductase family 1 member B10)
- ZNF703 (zinc finger protein 703)
- CDC14B (cell division cycle 14B)
- KHSRP (KH-type splicing regulatory protein)
- SF3B3 (splicing factor 3b subunit 3)
- MAP7D1 (MAP7 domain containing 1)
- XIAP (X-linked inhibitor of apoptosis)
- FTO (FTO alpha-ketoglutarate dependent dioxygenase)
- WBP2 (WW domain binding protein 2)
- TRAM2 (translocation associated membrane protein 2)
- TMEM167A (transmembrane protein 167A)
- MAPK1IP1L (mitogen-activated protein kinase 1 interacting protein 1 like)
- GLUL (glutamate-ammonia ligase)
- YIPF4 (Yip1 domain family member 4)
- CCNB1IP1 (cyclin B1 interacting protein 1)

Weak evidence from PAR-CLIP, PMID 23592263 (76):
- NCKAP1 (NCK associated protein 1)
- PTPRF (protein tyrosine phosphatase receptor type F)
- TPM2 (tropomyosin 2)
- KDM5C (lysine demethylase 5C)
- TJP3 (tight junction protein 3)
- COL5A1 (collagen type V alpha 1 chain)
- NRG4 (neuregulin 4)
- SUMO1 (small ubiquitin like modifier 1)
- PIM3 (Pim-3 proto-oncogene, serine/threonine kinase)
- VPS39 (VPS39 subunit of HOPS complex)
- TNPO2 (transportin 2)
- RGP1 (RGP1 partner of RAB6A GEF complex)
- RAB5B (RAB5B, member RAS oncogene family)
- TAF12 (TATA-box binding protein associated factor 12)
- SYT7 (synaptotagmin 7)
- MIDEAS (mitotic deacetylase associated SANT domain protein)
- REXO2 (RNA exonuclease 2)
- NFAT5 (nuclear factor of activated T cells 5)
- LCLAT1 (lysocardiolipin acyltransferase 1)
- PSMD11 (proteasome 26S subunit, non-ATPase 11)
- SNORC (secondary ossification center associated regulator of chondrocyte maturation)
- DDX6 (DEAD-box helicase 6)
- SUMF2 (sulfatase modifying factor 2)
- HAVCR1 (hepatitis A virus cellular receptor 1)
- AGO2 (argonaute RISC catalytic component 2)
- GPR157 (G protein-coupled receptor 157)
- MRPL12 (mitochondrial ribosomal protein L12)
- CES2 (carboxylesterase 2)
- SRPRB (SRP receptor subunit beta)
- SND1 (staphylococcal nuclease and tudor domain containing 1)
- MYL12A (myosin light chain 12A)
- YWHAE (tyrosine 3-monooxygenase/tryptophan 5-monooxygenase activation protein epsilon)
- CREBL2 (cAMP responsive element binding protein like 2)
- CCND2 (cyclin D2)
- PCBP1 (poly(rC) binding protein 1)
- ZNF34 (zinc finger protein 34)
- MBD4 (methyl-CpG binding domain 4, DNA glycosylase)
- MIMS1 (mitochondrial inner membrane structural 1)
- PPARA (peroxisome proliferator activated receptor alpha)
- NDUFA5 (NADH:ubiquinone oxidoreductase subunit A5)
- RAB2B (RAB2B, member RAS oncogene family)
- ZNF740 (zinc finger protein 740)
- TMEM63A (transmembrane protein 63A)
- CALR (calreticulin)
- PSME3 (proteasome activator subunit 3)
- BTG2 (BTG anti-proliferation factor 2)
- TNFRSF10B (TNF receptor superfamily member 10b)
- CDCP1 (CUB domain containing protein 1)
- TNFRSF10D (TNF receptor superfamily member 10d)
- PTPRE (protein tyrosine phosphatase receptor type E)
- DAZAP2 (DAZ associated protein 2)
- PLEKHA3 (pleckstrin homology domain containing A3)
- CCDC77 (coiled-coil domain containing 77)
- RNASEH2B (ribonuclease H2 subunit B)
- FN3K (fructosamine 3 kinase)
- SEMA3F (semaphorin 3F)
- FSTL4 (follistatin like 4)
- GABARAPL1 (GABA type A receptor associated protein like 1)
- EPS15L1 (epidermal growth factor receptor pathway substrate 15 like 1)
- KCNK3 (potassium two pore domain channel subfamily K member 3)
- PTP4A1 (protein tyrosine phosphatase 4A1)
- KLK10 (kallikrein related peptidase 10)
- STAT3 (signal transducer and activator of transcription 3)
- ATAD5 (ATPase family AAA domain containing 5)
- CEP120 (centrosomal protein 120)
- CXCL16 (C-X-C motif chemokine ligand 16)
- TRAF6 (TNF receptor associated factor 6)
- ZER1 (zyg-11 related cell cycle regulator)
- CANX (calnexin)
- PIN1 (peptidylprolyl cis/trans isomerase, NIMA-interacting 1)
- ZC3HAV1L (ZC3HAV1 like)
- FKBP5 (FKBP prolyl isomerase 5)
- GNL1 (G protein nucleolar 1)
- LINC02691 (long independently transcribed non-coding RNA 2691)
- NAT9 (N-acetyltransferase 9)
- GIGYF1 (GRB10 interacting GYF protein 1)

Weak evidence from PAR-CLIP, PMID 24398324 (7):
- IKBKG (inhibitor of nuclear factor kappa B kinase regulatory subunit gamma)
- CHRM3 (cholinergic receptor muscarinic 3)
- ZBTB22 (zinc finger and BTB domain containing 22)
- FRK (fyn related Src family tyrosine kinase)
- HOXC6 (homeobox C6)
- CCDC50 (coiled-coil domain containing 50)
- PARP15 (poly(ADP-ribose) polymerase family member 15)

Weak evidence from PAR-CLIP, PMID 26701625 (51):
- PLD3 (phospholipase D family member 3)
- KDM2A (lysine demethylase 2A)
- PTPA (protein phosphatase 2 phosphatase activator)
- CAPNS1 (calpain small subunit 1)
- FGF19 (fibroblast growth factor 19)
- LIMK1 (LIM domain kinase 1)
- CEBPB (CCAAT enhancer binding protein beta)
- IP6K1 (inositol hexakisphosphate kinase 1)
- TPI1 (triosephosphate isomerase 1)
- ZNF251 (zinc finger protein 251)
- MTSS2 (MTSS I-BAR domain containing 2)
- UBTF (upstream binding transcription factor)
- SFN (stratifin)
- HMGA2 (high mobility group AT-hook 2)
- TFAP4 (transcription factor AP-4)
- SEC61A1 (SEC61 translocon subunit alpha 1)
- SPRYD3 (SPRY domain containing 3)
- ZNF471 (zinc finger protein 471)
- HOXB6 (homeobox B6)
- NAB2 (NGFI-A binding protein 2)
- SEC16A (SEC16 homolog A, endoplasmic reticulum export factor)
- SMC1A (structural maintenance of chromosomes 1A)
- PALD1 (phosphatase domain containing paladin 1)
- UBL5 (ubiquitin like 5)
- ZNF570 (zinc finger protein 570)
- MLLT1 (MLLT1 super elongation complex subunit)
- CSNK1D (casein kinase 1 delta)
- SPSB1 (splA/ryanodine receptor domain and SOCS box containing 1)
- SENP2 (SUMO specific peptidase 2)
- NUDT3 (nudix hydrolase 3)
- SRD5A3 (steroid 5 alpha-reductase 3)
- LNX2 (ligand of numb-protein X 2)
- FOXO6 (forkhead box O6)
- SBNO1 (strawberry notch homolog 1)
- NPLOC4 (NPL4 homolog, ubiquitin recognition factor)
- HDGF (heparin binding growth factor)
- UBR4 (ubiquitin protein ligase E3 component n-recognin 4)
- ADGRL1 (adhesion G protein-coupled receptor L1)
- AKT1S1 (AKT1 substrate 1)
- POLR2E (RNA polymerase II, I and III subunit E)
- PCGF3 (polycomb group ring finger 3)
- DCAF11 (DDB1 and CUL4 associated factor 11)
- EFNA1 (ephrin A1)
- HNRNPU (heterogeneous nuclear ribonucleoprotein U)
- SETD1B (SET domain containing 1B, histone lysine methyltransferase)
- SRSF2 (serine and arginine rich splicing factor 2)
- SMARCD1 (SWI/SNF related BAF chromatin remodeling complex subunit D1)
- SETD5 (SET domain containing 5)
- HSP90B1 (heat shock protein 90 beta family member 1)
- KMT2A (lysine methyltransferase 2A)
- CDR2L (cerebellar degeneration related protein 2 like)

Weak evidence from PAR-CLIP, PMID 27292025 (14):
- CRK (CRK proto-oncogene, adaptor protein)
- SLC6A4 (solute carrier family 6 member 4)
- PSENEN (presenilin enhancer, gamma-secretase subunit)
- PRR13 (proline rich 13)
- TXNIP (thioredoxin interacting protein)
- WNT8B (Wnt family member 8B)
- BCL2L11 (BCL2 like 11)
- YWHAB (tyrosine 3-monooxygenase/tryptophan 5-monooxygenase activation protein beta)
- STX3 (syntaxin 3)
- CCSER2 (coiled-coil serine rich protein 2)
- CLSTN2 (calsyntenin 2)
- ARL6IP1 (ARL6 interacting reticulophagy regulator 1)
- EIF5AL1 (eukaryotic translation initiation factor 5A like 1)
- MNT (MAX network transcriptional repressor)
